# GDC-0879
Type: chemical
Organism: Homo sapiens
Identifier: CHEBI:83405

Targets:
1. GDC-0879 (chemical) down-regulates BRAF by chemical inhibition. Other